A drug

Properties:
Formula: C20H22ClFN6O2. HCl
Exact mass: 468.1244
Mol weight: 469.34

Efficacy:
Antineoplastic, Phosphatidylinositol 3-kinase inhibitor

Targets:
PIK3CD

Pathways of the targets:
PI3K-Akt signaling pathway (hsa04151)
B cell receptor signaling pathway (hsa04662)
Pathways in cancer (hsa05200)

Class:
Antineoplastic
DG03139  PI3K inhibitor

The drug described above: Parsaclisib hydrochloride (JAN/USAN)
KEGG drug D11506

Classification:
Anatomical Therapeutic Chemical (ATC) classification > L ANTINEOPLASTIC AND IMMUNOMODULATING AGENTS > L01 ANTINEOPLASTIC AGENTS > L01E PROTEIN KINASE INHIBITORS > L01EM Phosphatidylinositol-3-kinase (Pi3K) inhibitors > L01EM05 Parsaclisib
Drug groups > Antineoplastic > DG03139  PI3K inhibitor > DG03025  Parsaclisib
Target-based classification of drugs > Enzymes > Transferases (EC2) > Phosphotransferase > PIK3CD

Comment:
ATC code: L01EM05
Chemical structure group: DG03025

Cross-references:
CAS: 1995889-48-9
PubChem: 384585482
